 (BioModels MODEL2408040003): *Glycolysis/Gluconeogenesis
Organism: an unnamed organism
25 reactions and 35 genes.

reaction | equation | compartment | EC | gene rule | PMID
HEX4g: hexokinase (D-mannose:ATP), glycosomal | ATP + D_Mannose → ADP + H + D Mannose 6 phosphate | glycosome | 2.7.1.7 | LdBPK_210300 or LdBPK_210310 | -
HEX7g: hexokinase (D-fructose:ATP), glycosomal | ATP + D_Fructose → ADP + H + D Fructose 6 phosphate | glycosome | 2.7.1.4 | LdBPK_210300 or LdBPK_210310 | -
PFKg: phosphofructokinase, glycosomal | ATP + D Fructose 6 phosphate → ADP + H + D Fructose 1 6 bisphosphate | glycosome | 2.7.1.11 | LdBPK_292620 | -
FBPg: fructose-bisphosphatase, glycosomal | H2O + D Fructose 1 6 bisphosphate → D Fructose 6 phosphate + Phosphate | glycosome | 3.1.3.11 | LdBPK_041170 | -
PGI1: glucose-6-phosphate isomerase, glycosomal | alpha D Glucose 6 phosphate ⇌ D Fructose 6 phosphate | glycosome | 5.3.1.9 | LdBPK_120490 | -
PGI2: glucose-6-phosphate isomerase, glycosomal | beta D glucose 6 phosphate ⇌ D Fructose 6 phosphate | glycosome | 5.3.1.9 | LdBPK_120490 | -
FBAg: fructose-bisphosphate aldolase, glycosomal | D Fructose 1 6 bisphosphate ⇌ Dihydroxyacetone_phosphate + Glyceraldehyde 3 phosphate | glycosome | 4.1.2.13 | LdBPK_361320 | -
TPIg: triose-phosphate isomerase, glycosomal | Dihydroxyacetone_phosphate ⇌ Glyceraldehyde 3 phosphate | glycosome | 5.3.1.1 | LdBPK_240870 | -
GAPDg: glyceraldehyde-3-phosphate dehydrogenase (NAD), glycosomal | NAD+ + Phosphate + Glyceraldehyde 3 phosphate ⇌ H + Nicotinamide adenine dinucleotide reduced + 3 Phospho D glyceroyl phosphate | glycosome | 1.2.1.12 | LdBPK_303000 or LdBPK_354810 or LdBPK_302990 | -
PGKg: phosphoglycerate kinase C glycosomal | ADP + 3 Phospho D glyceroyl phosphate ⇌ ATP + 3 Phospho D glycerate | glycosome | 2.7.2.3 | LdBPK_200110 | -
HEXg: hexokinase (D-glucose:ATP), glycosomal | ATP + alpha D glucose → ADP + H + alpha D Glucose 6 phosphate | glycosome | 2.7.1.1 | LdBPK_210300 or LdBPK_210310 | -
PGI3: glucose-6-phosphate isomerase, glycosomal | alpha D Glucose 6 phosphate ⇌ beta D glucose 6 phosphate | glycosome | 5.3.1.9 | LdBPK_120490 or LdBPK_343160 | -
A1E: aldose 1-epimerase, cytosolic | alpha D glucose ⇌ beta D glucose | cytosol | 5.1.3.3 | LdBPK_230470 or LdBPK_350990 | -
A1Eg: aldose 1-epimerase, glycosomal | alpha D glucose ⇌ beta D glucose | glycosome | 5.1.3.3 | LdBPK_351000 or LdBPK_343160 | -
GLUKg: Glucokinase | ATP + beta D glucose → ADP + H + beta D glucose 6 phosphate | glycosome | 2.7.1.2 | LdBPK_362450 or LdBPK_210300 or LdBPK_210310 | -
GAPD: glyceraldehyde-3-phosphate dehydrogenase (NAD) | Phosphate + NAD+ + Glyceraldehyde 3 phosphate ⇌ H + Nicotinamide adenine dinucleotide reduced + 3 Phospho D glyceroyl phosphate | cytosol | 1.2.1.12 | LdBPK_362480 | -
PGK: phosphoglycerate kinase B | ADP + 3 Phospho D glyceroyl phosphate ⇌ ATP + 3 Phospho D glycerate | cytosol | 2.7.2.3 | LdBPK_200120 | -
PGM: phosphoglycerate mutase | 3 Phospho D glycerate ⇌ D Glycerate 2 phosphate | cytosol | 5.4.2.12 | LdBPK_332230 or LdBPK_364270 or LdBPK_080060 or LdBPK_366960 or LdBPK_282380 | -
ENO: enolase | D Glycerate 2 phosphate ⇌ H2O + Phosphoenolpyruvate | cytosol | 4.2.1.11 | LdBPK_141240 or LdBPK_323910 | -
PYK: pyruvate kinase | ADP + H + Phosphoenolpyruvate → ATP + Pyruvate | cytosol | 2.7.1.40 | LdBPK_055450 | -
PGMT: phosphoglucomutase | alpha_ D_Glucose_1_phosphate ⇌ alpha D Glucose 6 phosphate | cytosol | 5.4.2.2 | LdBPK_210700 | -
PGMT2: phosphoglucomutase | Beta D Glucose 1 phosphate ⇌ beta D glucose 6 phosphate | cytosol | 5.4.2.2 | LdBPK_210700 | -
PDHe1: pyruvate dehydrogenase E1, mitochondrial | Lipoamide + Pyruvate → CO2 + S_Acetyldihydrolipoamide | mitochondria | 1.2.4.1 | LdBPK_181360 and LdBPK_251790 | -
PDHe2: pyruvate dehydrogenase E2(dihydrolipoamide acetyltransferase) | Coenzyme_A + H + S_Acetyldihydrolipoamide → Acetyl_CoA + Dihydrolipoamide | mitochondria | 2.3.1.12 | LdBPK_210610 and LdBPK_362790 | -
PDHe3: pyruvate dehydrogenase E3(dihydrolipoamide dehydrogenase) | NAD+ + Dihydrolipoamide → H + Nicotinamide adenine dinucleotide reduced + Lipoamide | mitochondria | 1.8.1.4 | LdBPK_291950 and LdBPK_312710 and LdBPK_312720 and LdBPK_323510 | -